Regulon: HexR regulon
Species: Ralstonia eutropha H16
Database: RegPrecise 3
Biological process: Central carbohydrate metabolism
Effector: 2-keto-3-deoxy-6-phosphogluconate
Regulator family: RpiR
Regulator locus tag: H16_A1177
Regulog: HexR - Ralstonia
Regulator type: Transcription factor
Regulation mode: repressor (activator)
Size: 2 genes in 2 operons
Method: comparative genomics reconstruction; positions are relative to the first gene's start codon

Regulated operons:
- edd. Sites: ATGTAGAGATTCTACAT at -222 (score 5.2); CTGTAGAAAATCTACAT at -71 (score 5.3). Genes: edd (H16_A1178): Phosphogluconate dehydratase (EC 4.2.1.12).
- hexR. Sites: ATGTAGATTTTCTACAG at -200 (score 5.3); ATGTAGAATCTCTACAT at -49 (score 5.2). Genes: hexR (H16_A1177): Central carbohydrate metabolism transcription regulator HexR, RpiR family.
